Source: MetaCyc pathway diagram

Processes:
1. genistin + UDP-α-D-glucose => UDP + H+ + genistin 7-gentiobioside
   catalysed by: flavonoid glucoside 1,6-glucosyltransferase (needs or is activated by (-)-methyl jasmonate)

This is the pathway genistin gentiobioside biosynthesis

Identifier: PWY-7145
